A glycan

[Properties]
Mass: 2737.5
Composition: (Gal)5 (GlcNAc)7 (Man)3

The glycan described above: (Gal)5 (GlcNAc)7 (Man)3
KEGG glycan G03794

[Cross-references]
CCSD
GlyTouCan: G89325VN
JCGGDB: JCGG-STR010463
